GOLGA1 (Homo sapiens): relations recorded in Comparative Toxicogenomics Database
This database curates links between chemicals and genes. Its gene-to-gene pairs are inferred by rule, often only because both genes are linked to the same chemical, so the cited papers may not show a direct effect.

GOLGA1 has its expression controlled by NOG [PMID 27188386].
GOLGA1 is affected by (-)-epigallocatechin 3-gallate [PMID 22079256]; FR900359 [PMID 37730182]; beauvericin [PMID 32407736]; benzo[a]pyrene diol epoxide I [PMID 20382639]; bisphenol F [PMID 31601247]; butanal [PMID 26079696]; caffeine [PMID 35688186]; cobalt dichloride [PMID 19376846]; dorsomorphin [PMID 27188386]; doxorubicin [PMID 29803840]; enniatin [PMID 32407736]; entinostat [PMID 26272509, 27188386]; fulvestrant [PMID 31601247]; methyl methanesulfonate [PMID 23649840]; methylmercury chloride [PMID 28001369]; ozone [PMID 35430440]; potassium chromate [PMID 22079256]; silicon dioxide [PMID 25351596]; sunitinib [PMID 31533062]; testosterone enanthate [PMID 17440010]; valproic acid [PMID 19101580, 23179753, 24383497, 25979313, 26272509, 27188386 and 1 more].